Biosynthesis of (+)-δ-cadinol in Coniophora puteana RWD-64-598 SS2

Organism: Coniophora puteana RWD-64-598 SS2 (NCBI taxon 741705)
Biosynthetic class: terpene
Locus: JH711575.1, positions 107662-109181. Evidence linking the locus to the compound: Heterologous expression; Enzymatic assays; Gene expression correlated with compound production
Annotation: completeness unknown, quality questionable.

Compounds
(+)-δ-cadinol: bioactivity: cytotoxic at 225.0 µg/mL

Genes, in cluster order
CONPUDRAFT_118913 (EIW83595.1; 349 aa, + strand): terpene synthase. predicted role: biosynthetic; domains Terpene_synth_C

References: PMID 35440053, doi:10.1186/s12934-022-01791-8